Pathway figure: Evolution of Development: Diversified Dorsoventral Patterning
Paper: Evolution of Development: Diversified Dorsoventral Patterning. Ethan Bier. Curr Biol. ;21(15):10.1016/j.cub.2011.06.037. PMC3842600, F1

Caption: Key features of BMP signaling in embryos of diverse organisms: the sea anemone Nematostella, the leech Helobdella, studied by Kuo and Weisblat [], the insects Tribolium and Drosophila, the sea urchin Paracentrotus and the frog Xenopus. Phylogenetic relationships are indicated by the tree, which is not drawn to scale. Note that the dorsoventral (D-V) axis appears to have undergone an inversion in the chordate lineage, which includes vertebrates [,]. Red/pink indicates mesoderm; dark blue indicates CNS neuroectoderm; yellow indicates the domain of BMP expression, which corresponds to epidermal ectoderm in vertebrates, Drosophila, and Helobdella; the stippled region indicates region of known BMP activity, darker stippling indicates higher levels of activity; vertical arrows indicate vectorial Sog/Chd-mediated transport of BMPs. D = Dorsal; V = Ventral; Chd = Chordin; Grm = Gremlin; bp = blastopore. For more complete descriptions of the interactions between BMP pathway components in ectoderm patterning, see [,,].
